A human disease entry

Genes
* TBX22 (T-box transcription factor 22)

The disease described above: Cleft palate with ankyloglossia
KEGG disease H00909
Category: Congenital malformation

Cleft palate with ankyloglossia is an X-linked semi-dominant craniofacial disorder caused by mutations in the TBX22 transcription factor. It affects male patients and approximately one third of female carriers. It is resulted from failure of the palate to close and affected individuals will have problems with feeding, speech, hearing, and dentition.

Classification
* Human diseases > Congenital malformations > Congenital malformations of face and neck
* Human diseases in ICD-11 classification > 20 Developmental anomalies > Structural developmental anomalies primarily affecting one body system > Structural developmental anomalies of the face, mouth or teeth > Clefts of lip, alveolus or palate > LA42  Cleft palate

Cross-references
* ICD-11: LA42.Y
* ICD-10: Q35
* MeSH: C564442
* OMIM: 303400

References
* Pauws E et al. A functional haplotype variant in the TBX22 promoter is associated with cleft palate and ankyloglossia. J Med Genet 46:555-61 (2009) doi:10.1136/jmg.2009.066902
* Braybrook C et al. The T-box transcription factor gene TBX22 is mutated in X-linked cleft palate and ankyloglossia. Nat Genet 29:179-83 (2001) doi:10.1038/ng730
* Kantaputra PN et al. Cleft lip with cleft palate, ankyloglossia, and hypodontia are associated with TBX22 mutations. J Dent Res 90:450-5 (2011) doi:10.1177/0022034510391052
